MNXR194897: reaction in the MetaNetX namespace

Reaction: maltopentaose + MdxE = MdxE-ligand complex
Not balanced or not checked.

The same reaction in each source database:
- SABIO-RK 15455: Maltopentaose + MdxE = MdxE-ligand complex
